Organism: Homo sapiens
Source: UniProt tissue, tissue

Members (28):
1. ADAM12, ADAM15, ATP2A2, CGNL1, CNN1, CNN2, FASTKD1, FASTKD2, FASTKD3, FASTKD5, HSPB1, ISG15, KCNMB1, LAMA4, LRRC70, MORC2, MYH11, MYLK, NEBL, NPSR1, PDGFRA, SGCD, SMTN, SNX21, TBRG4, TCHP, TGFB1I1, TRARG1

Category: Smooth muscle